Candidate Homo sapiens genes, from OCR of the figure and alias matching: CHP2, MPL, MMP17, AR, CHP1, PAPA2, PAPA3

Caption: Proposed DAT/PAT, sulfolipid, and phthiocerol dimycocerosate biosynthetic pathways. Left, DAT and PAT biosynthetic pathway. The acyltransferase PapA3 initiates DAT and PAT biosynthesis on the cytosolic face of the plasma membrane by transferring a palmitoyl group to the 2-position of one of the glucosyl residues of trehalose to form trehalose 2-palmitate. PapA3 next transfers a mycolipenoyl group, synthesized by the polyketide synthase Pks3/4, to the 3-position of trehalose 2-palmitate to yield DAT. FadD21 is the fatty acyl AMP ligase that provides the activated fatty acyl starter unit to Pks3/4. DAT is then flipped across the plasma membrane either by an as yet unknown flippase or by MmpL10 and further elaborated with mycosanoyl, mycolipenoyl, and/or mycolipanolyl chains by Chp2 on the periplasmic face of the plasma membrane to form the penta-acylated PAT. DAT serves both as the donor and acceptor substrate in these Chp2-mediated transesterification reactions. DAT and possibly PAT are taken up by MmpL10 and/or by other as yet unknown periplasmic and outer membrane proteins from the outer leaflet of the plasma membrane and exported to the cell surface. The enzymes and transporters involved in the elongation, assembly, and export of sulfolipids (middle) and PDIM (right) and their localization in the bacterium are represented (for a recent review, see Ref. ). PpsA-E is a type 1 polyketide synthase responsible for the formation of the phthiocerol; Mas is mycocerosic acid synthase; TesA is a type II thioesterase thought to be involved in the release of phthiocerol from PpsE; PapA5 is an acyltransferase responsible for the transfer of mycocerosic acids to phthiocerol to form PDIM; FadD23, FadD26, and FadD28 are long-chain fatty acyl-AMP ligases; Stf0 is a sulfotransferase; and PapA2 and PapA1 are acyltransferases responsible for the transfer of the first (palmitoyl or stearyl) and second ((hydroxy)phthioceranoyl) acyl chains, respectively, onto trehalose 2-sulfate to form the diacylated sulfolipid, SL1278. MmpL8 participates in the export of SL-I to the cell surface. MmpL7 participates in the export of PDIM. DrrABC and LppX are an ABC transporter and a periplasmic lipoprotein, respectively, required for PDIM to reach the cell surface. Sap is an integral membrane protein thought to facilitate the translocation of SL-I to the cell surface. The precise extent of sulfolipid and PDIM translocation mediated by MmpL7, MmpL8, Sap, LppX, and DrrABC has not yet been defined. Note that in the case of both sulfolipids and PDIM, the biosynthetic end products are formed on the cytoplasmic side of the plasma membrane prior to export to the periplasm and outer membrane, whereas the Chp2-mediated elaboration of PAT from DAT occurs on the periplasmic side of the membrane.
Paper: Biosynthesis and Translocation of Unsulfated Acyltrehaloses in Mycobacterium tuberculosis. Juan Manuel Belardinelli, et al. J Biol Chem. 2014 Oct 3;289(40):27952-27965. PMC4183827, F9
Pathway figure: Proposed DAT/PAT, sulfolipid, and phthiocerol dimycocerosate biosynthetic pathways
